TBX1 inhibition leading to congenital cardiac conotruncal anomalies
Adverse outcome pathway 304, AOP-Wiki

Events in order:
1. Molecular initiating event: Inhibition, TBX1 [molecular level]
2. Key event: Disruption, Neural crest cell migration [cellular level]
3. Key event: Disruption, Progenitor cells of second heart field [cellular level]
4. Key event: Impairment, Fourth pharyngeal arch development [tissue level]
5. Key event: Abnormalities, Cardiac outflow tract formation [organ level]
6. Adverse outcome: Anomalies, Congenital cardiac conotruncal [individual level]